MNXR156024: DTPH 2

Reaction: 1,2-Diacyl-sn-glycerol ditetradecanoyl (MNXM1092850) + ATP (MNXM3) = 1,2-ditetradecanoyl-sn-glycerol 3-phosphate (MNXM1092933) + ADP (MNXM40333)
Not balanced or not checked.
Compounds:
- 1,2-Diacyl-sn-glycerol ditetradecanoyl (MNXM1092850; biggM:dgdi12tetdec)
- ATP (MNXM3; chebi:30616), C10H12N5O13P3, charge -4, SMILES NC1=NC=NC2=C1N=CN2[C@@H]1O[C@H](COP(=O)([O-])OP(=O)([O-])OP(=O)([O-])[O-])[C@@H](O)[C@H]1O
- 1,2-ditetradecanoyl-sn-glycerol 3-phosphate (MNXM1092933; biggM:dtet12radecg3p)
- ADP (MNXM40333; chebi:456216), C10H12N5O10P2, charge -3, SMILES NC1=NC=NC2=C1N=CN2[C@@H]1O[C@H](COP(=O)([O-])OP(=O)([O-])[O-])[C@@H](O)[C@H]1O

The same reaction in each source database:
- BiGG DTPH_2 (DTPH 2): ATP C10H12N5O13P3 + 1,2-Diacyl-sn-glycerol ditetradecanoyl = ADP C10H12N5O10P2 + 1,2-ditetradecanoyl-sn-glycerol 3-phosphate
